A drug group

Class:
- Cardiovascular agent

The drug group described above: Potassium-sparing diuretic
KEGG drug group DG01885

Members:
- D00443  Spironolactone (JP19/USP/INN)  <JP/US>
- D01943  Canrenoate potassium (USAN); Potassium canrenoate (JP19)  <JP>
- D03363  Canrenone (USAN)
- D01115  Eplerenone (JP19/USAN/INN)  <JP/US>
- D10633  Finerenone (JAN/USAN/INN)  <JP/US>
- Amiloride
- D07447  Amiloride (INN)
- D00649  Amiloride hydrochloride (USP)  <US>
- D00386  Triamterene (JP19/USP/INN)  <US>
- D05640  Prorenoate potassium (USAN/INN)
- D05912  Spiroxasone (USAN/INN)
